MNXR193063: N,N-dimethyl phenylurea N-demethylase

Reaction: formaldehyde + 1-methyl-3-[4-(propan-2-yl)phenyl]urea + 2 an oxidized ferredoxin [iron-sulfur] cluster + H2O = 2 a reduced ferredoxin [iron-sulfur] cluster + 2 H(+) + isoproturon + O2
Mass and charge balanced.
Compounds:
- formaldehyde (MNXM1364673; chebi:16842), CH2O, charge 0, SMILES [H]C([H])=O
- 1-methyl-3-[4-(propan-2-yl)phenyl]urea (MNXM156930; chebi:83468), C11H16N2O, charge 0, SMILES CNC(=O)NC1=CC=C(C(C)C)C=C1
- an oxidized ferredoxin [iron-sulfur] cluster (MNXM178; metacycM:Oxidized-ferredoxins), Fe2S2*8, charge 2, SMILES [*][*][Fe+3]1([*][*])[S-2][Fe+3]([*][*])([*][*])[S-2]1
- H2O (WATER; mnx:WATER), H2O, charge 0, SMILES [H]O[H]
- a reduced ferredoxin [iron-sulfur] cluster (MNXM169; metacycM:Reduced-ferredoxins), Fe2S2*8, charge 1, SMILES [*][*][Fe+2]1([*][*])[S-2][Fe+3]([*][*])([*][*])[S-2]1
- H(+) (MNXM1; mnx:PROTON), H, charge 1, SMILES [H+]
- isoproturon (MNXM724853; chebi:6049), C12H18N2O, charge 0, SMILES CC(C)C1=CC=C(NC(=O)N(C)C)C=C1
- O2 (MNXM735438; chebi:15379), O2, charge 0, SMILES O=O
EC numbers: 1.14.15.38 (N,N-dimethyl phenylurea N-demethylase)

The same reaction in each source database:
- MetaCyc RXN-21354: isoproturon + 2 a reduced ferredoxin [iron-sulfur] cluster + dioxygen + 2 H+ => N-methyl-N'-[4-(propan-2-yl)phenyl]urea + formaldehyde + 2 an oxidized ferredoxin [iron-sulfur] cluster + H2O
